Organism: Homo sapiens

Regulation collected from pathway and interaction resources:
- ESR1 (Estrogen receptor) induces transcription of [this gene product] [HTRI, HTRIdb, DoRothEA confidence D; PMID 20034404]

Intercellular roles and location: ecm, ligand, secreted

Target: XCL2
Identifier: Q9UBD3
Protein name: Cytokine SCM-1 beta